Ddx21 (MGI:MGI:1860494)
GO-CAM causal activity model. Organism: Mus musculus.

Annotated activities:
- Ddx21 has RNA binding [sequence similarity: PMID 10860663]
- Ddx21 has RNA helicase activity [sequence similarity: PMID 10860663]
- Ddx21 has double-stranded RNA binding [direct assay: PMID 21703541]
- Ddx21 acts causally upstream of or within response to virus [mutant phenotype: PMID 21703541]
- Ddx21 acts causally upstream of or within response to exogenous dsRNA [mutant phenotype: PMID 21703541]
- Ddx21 has protein binding; input Ddx1 [physical interaction: PMID 21703541]
- Ddx21 has protein binding; input Dhx36 [physical interaction: PMID 21703541]
Other statements:
- Ddx21 (located in nucleolus) [sequence similarity: PMID 10860663]
- Ddx21 (located in nucleus) [sequence similarity: PMID 10860663]